Pathway: pyridoxal 5'-phosphate salvage
Organism: Cereibacter sphaeroides (strain ATCC 17029 / ATH 2.4.9) (Rhodobacter sphaeroides)

Class: Cofactor metabolism

Sub-pathway: pyridoxal 5'-phosphate from pyridoxamine 5'-phosphate
Step 1 of 1: Pyridoxine/pyridoxamine 5'-phosphate oxidase, gene pdxH (Rsph17029_1020), UniProt A3PIG5, EC 1.4.3.5
  pyridoxamine 5'-phosphate + O2 + H2O = pyridoxal 5'-phosphate + H2O2 + NH4(+) [RHEA:15817]
  pyridoxine 5'-phosphate + O2 = pyridoxal 5'-phosphate + H2O2 [RHEA:15149]
  Cofactors: FMN
  Evidence for the pathway: by sequence model

Sub-pathway: pyridoxal 5'-phosphate from pyridoxine 5'-phosphate
Step 1 of 1: Pyridoxine/pyridoxamine 5'-phosphate oxidase, gene pdxH (Rsph17029_1020), UniProt A3PIG5, EC 1.4.3.5
  pyridoxamine 5'-phosphate + O2 + H2O = pyridoxal 5'-phosphate + H2O2 + NH4(+) [RHEA:15817]
  pyridoxine 5'-phosphate + O2 = pyridoxal 5'-phosphate + H2O2 [RHEA:15149]
  Cofactors: FMN
  Function: Catalyzes the oxidation of either pyridoxine 5'-phosphate (PNP) or pyridoxamine 5'-phosphate (PMP) into pyridoxal 5'-phosphate (PLP).
  Evidence for the pathway: by sequence model
